Organism: Methanococcus maripaludis (strain C7 / ATCC BAA-1331)

Member: GTP cyclohydrolase MptA, gene mptA (MmarC7_1031), UniProt A6VI22, EC 3.5.4.39
  GTP + H2O = 7,8-dihydroneopterin 2',3'-cyclic phosphate + formate + diphosphate + H(+) [RHEA:25860]
  Cofactors: Fe(2+)
  Function: Converts GTP to 7,8-dihydro-D-neopterin 2',3'-cyclic phosphate, the first intermediate in the biosynthesis of coenzyme methanopterin.
  Evidence for the pathway: by sequence model

Pathway: 5,6,7,8-tetrahydromethanopterin biosynthesis (cofactor biosynthesis) in Methanococcus maripaludis (strain C7 / ATCC BAA-1331).
